Possible Homo sapiens genes, matched automatically to the figure's text: TLR3, TRAF3, TBK1, IRF3, NXF1, NXT1, IRF7, STAT1, STAT2, JAK1, IRF9, IFNAR1, IFNAR2, AN

Caption: SARS‐CoV‐2 NSP1 interferes with the host antiviral responses. (Left) The entry of SARS‐CoV‐2 in the cytoplasm of the infected cell introduces double‐stranded RNA (dsRNA) that triggers the activation of innate immune pathways that lead to the production of type I interferon IFN‐α and ‐β which are secreted by the infected cell. (Right) The produced type I interferons will then activate, through a cascade of phosphorylations, the antiviral response by stimulating the expression of IFN‐Stimulated Genes (ISGs). The SARS‐CoV‐2 viral protein NSP1 shuts down the antiviral response by interfering with multiple steps of this pathway (the steps inhibited by NSP1 are shown in red).
Paper: Viral and cellular translation during SARS‐CoV‐2 infection. Gilbert Eriani, et al. FEBS Open Bio. 2022 Apr 25 ;12(9):1584-1601. PMC9110871, F3
Pathway figure: Viral and cellular translation during SARS‐CoV‐2 infection
